# TYROSINE KINASE
Organism: Homo sapiens
Source: DGIdb, category

Members (133):
AATK, ABL1, ABL2, ALK, AXL, BCR, BLK, BMX, BTK, CAMKK2, CD36, CHKA, CLK1, CLK2, CLK3, CLK4, CSF1R, CSK, DDR1, DDR2, DSTYK, DYRK1A, DYRK1B, DYRK2, DYRK3, DYRK4, EGFR, EPHA1, EPHA10, EPHA2, EPHA3, EPHA4, EPHA5, EPHA6, EPHA7, EPHA8, EPHB1, EPHB2, EPHB3, EPHB4, EPHB6, ERBB2, ERBB3, ERBB4, FER, FES, FGFR1, FGFR2, FGFR3, FGFR4
FGR, FLT1, FLT3, FLT4, FRK, FYN, HCK, HIPK1, HIPK2, HIPK3, HIPK4, IGF1R, IL12RB2, IL2RB, IL2RG, INSR, INSRR, ITK, JAK1, JAK2, JAK3, KDR, KIT, LCK, LMTK2, LMTK3, LTK, LYN, MAP2K1, MAP2K2, MAP2K3, MAP2K4, MAP2K5, MAP2K6, MAP2K7, MATK, MERTK, MET, MST1R, MUSK, NEK1, NTRK1, NTRK2, NTRK3, PBK, PDGFRA, PDGFRB, PKM, PTK2, PTK2B
PTK6, PTK7, RET, ROR1, ROR2, ROS1, RPS6KA5, RYK, SCYL1, SOCS3, SRC, SRMS, STYK1, SYK, TEC, TEK, TESK1, TESK2, TEX14, TIE1, TNK1, TNK2, TTBK1, TTK, TTN, TWF1, TXK, TYK2, TYRO3, WEE1, WEE2, YES1, ZAP70